MNXR135940: Phosphatidylglycerol synthase (n-C18:1)

Reaction: CMP (MNXM1103302) + Phosphatidylglycerophosphate (dioctadec-11-enoyl, n-C18:1) (MNXM5269) = sn-glycerol 3-phosphate (MNXM66) + CDP-1,2-dioctadec-11-enoylglycerol (MNXM736321)
Not balanced or not checked.
Compounds:
- CMP (MNXM1103302; chebi:60377), C9H12N3O8P, charge -2, SMILES NC1=NC(=O)N([C@@H]2O[C@H](COP(=O)([O-])[O-])[C@@H](O)[C@H]2O)C=C1
- Phosphatidylglycerophosphate (dioctadec-11-enoyl, n-C18:1) (MNXM5269; biggM:pgp181), C42H78O13P2, charge -2, SMILES CCCCCCC=CCCCCCCCCCC(=O)OCC(COP(=O)([O-])OCC(O)COP(=O)([O-])O)OC(=O)CCCCCCCCCC=CCCCCCC
- sn-glycerol 3-phosphate (MNXM66; chebi:57597), C3H7O6P, charge -2, SMILES O=P([O-])([O-])OC[C@H](O)CO
- CDP-1,2-dioctadec-11-enoylglycerol (MNXM736321; seedM:cpd15420)
EC numbers: 2.7.8.5 (CDP-diacylglycerol--glycerol-3-phosphate 1-phosphatidyltransferase)

The same reaction in each source database:
- ModelSEED rxn09114 (Phosphatidylglycerol synthase (n-C18:1); PGSA181): Glycerol-3-phosphate + CDP-1,2-dioctadec-11-enoylglycerol = CMP + Phosphatidylglycerophosphate dioctadec-11-enoyl
